PTK6: pathway-derived functional interactions
Reactome functional interaction network. Organism: Homo sapiens.

PTK6 acts on [catalysis] CBL, HIF1A, KHDRBS2, KHDRBS3, SFPQ.
PTK6 is acted on by [catalysis] SRMS.
PTK6 is functionally linked, without direction, to [same complex, shared input] AKT1, ARAP1, ARHGAP35, BCAR1, BTC, CCND1, CDK4, CDKN1B, DOK1, EGF, EGFR, ERBB2, ERBB3, ERBB4, EREG, GPNMB, HBEGF, KHDRBS1, LRRK2, NRG1, NRG2, NRG4, PTPN1, PXN, SOCS3, STAP2, STAT3.
PTK6 is inhibited by (-) [inhibition] HMOX1.